Automatic matches of the figure's words to Homo sapiens gene names (unchecked): CD4, SPACA9, SPG21, IFNA1, TNF, IL6, IL18, GHRH

Caption: Key pathogenic effects of autoantibodies in autoantibody production in autoantibodies in autoimmune rheumatic diseases (AIRD). Autoantibodies can induce tissue damage and create a proinflammatory microenvironment through multiple components of the innate and adaptive immune system. Localized tissue damage mediated by autoantibodies involves three mechanisms. First, antibody‐dependent cellular cytotoxicity (top right): killing of antibody coated target cells by binding of the Fc domain of IgG autoantibody by Fcγ receptor (FcγR)‐expressing effector cells, most notably natural killer (NK) cells, granulocytes and macrophages. Secondly, through antibody‐induced activation of the complement pathway (lower right). Complement activation can cause cell lysis through assembly of the membrane‐attack complex, can induce phagocytosis of complement C3 proteolytic fragment‐coated (opsonized) damaged cells, and can recruit innate inflammatory cells through release of small complement fragments C3a and C5a (anaphylatoxins). Thirdly, immunpoglobulin (Ig)G autoantibodies can activate various FcγR‐expressing innate immune cells (lower left). For example, plasmacytoid dendritic cells (DC) that produce type I interferon (IFN), macrophages that produce tumor necrosis factor (TNF)‐α and mast cells that release granules with degrading enzymes and produce proinflammatory cytokines. Systemic inflammation is primarily mediated through deposition of circulating immune complexes (IC) (top left). These ICs contain autoantibodies bound to self‐antigens (such as DNA), Toll‐like receptor (TLR) ligands and post‐translationally modified proteins. IC deposition induces the systemic and synergistic activation of cells of the innate immune system via FcγR and TLR ligation. As a result, T helper cell responses are amplified and trigger the release of degrading enzymes and production of proinflammatory cytokines such as TNF‐α, interleukin (IL)‐1β and IL‐6. Together, these mechanisms contribute to a proinflammatory microenvironment with cytokines that further enhance inflammation and damage, through activation of parenchymal and immune cells, production of matrix‐degrading and proteolytic enzymes and release of reactive oxygen species. Figure created using images fromhttp://smart.servier.com. References listed in Supporting information, Table C.
Paper: Revisiting B cell tolerance and autoantibodies in seropositive and seronegative autoimmune rheumatic disease (AIRD). J. N. Pouw, et al. Clin Exp Immunol. 2021 Feb;203(2):160-173. PMC7806421, F2
Pathway figure: Revisiting B cell tolerance and autoantibodies in seropositive and seronegative autoimmune rheumatic disease (AIRD)
